Pancratistatin
KEGG compound C08535

Properties
  Formula: C14H15NO8
  Exact mass: 325.0798
  Mol weight: 325.27

Cross-references
  CAS: 96203-70-2
  PubChem: 10728
  ChEBI: 7906
  KNApSAcK: C00001579
  J-GLOBAL: J362.301G
